PRP28 (SGD:S000002651)
Organism: Saccharomyces cerevisiae S288C
Type: Gene Ontology causal activity model

Annotated activities:
- PRP28 has RNA binding [PMID 23462954]
- PRP28 has RNA helicase activity [PMID 2010088]
- PRP28 has first spliceosomal transesterification activity [PMID 7520570]
- PRP28 acts in mRNA 5'-splice site recognition [PMID 23462954]
Other statements:
- PRP28 (part of U5 snRNP) [PMID 11720284]